MNXR201898: reaction in the MetaNetX namespace

Reaction: D-aspartate (MNXM1364496) [side 1] + sulfate (MNXM58) [side 2] = D-aspartate (MNXM1364496) [side 2] + sulfate (MNXM58) [side 1]
Mass and charge balanced. Transport between compartments.
Compounds:
- D-aspartate (MNXM1364496; chebi:29990), C4H6NO4, charge -1, SMILES [NH3+][C@H](CC(=O)[O-])C(=O)[O-]
- sulfate (MNXM58; chebi:16189), O4S, charge -2, SMILES O=S(=O)([O-])[O-]

The same reaction in each source database:
- Rhea 73399: D-aspartate(in) + sulfate(out) = D-aspartate(out) + sulfate(in)
